Ligand: THAL-SNS-032
Type: synthetic organic

Targets:
- cyclin dependent kinase 1 [CDK1] (inhibitor, inhibition; pIC50 6.8; human; PMID 29251720)
- cyclin dependent kinase 2 [CDK2] (inhibitor, inhibition; pIC50 7.2; human; PMID 29251720)
- cyclin dependent kinase 7 [CDK7] (inhibitor, inhibition; pIC50 6.4; human; PMID 29251720)
- cyclin dependent kinase 9 [CDK9] (inhibitor, inhibition; pIC50 8.4; human; PMID 29251720)